NONO: pathway-derived functional interactions
Reactome functional interaction network. Organism: Homo sapiens.

NONO inhibits (-) and is acted on by [activation, inhibition] NR1D1.
NONO is acted on by [expression control] EBF1, MEF2A, MEF2C, SPI1.
NONO is functionally linked, without direction, to [predicted, same complex, shared input] MATR3, SFPQ.
NONO is functionally linked, without direction, to [same complex, shared input] PER1, PER2.